3-oxohexacosanoyl-CoA (Homo sapiens): relations recorded in Recon X
The pairs below are inferred automatically from reactions and complexes. Any citations are for those, not for the pair itself.

3-oxohexacosanoyl-CoA is used to produce acetyl-CoA(4-) [PMID 1679347]; tetracosanoyl-CoA [PMID 1679347].
3-oxohexacosanoyl-CoA reacts with coenzyme A(4-) [PMID 1679347].